Telithromycin
KEGG compound C12009
Also called: HMR3647; HMR-3647; RU66647; RU-66647

## Properties
* Formula: C43H65N5O10
* Exact mass: 811.4731
* Mol weight: 812.00

## Comment
* Same as: D01078

## Cross-references
* CAS: 191114-48-4
* PubChem: 14168
* NIKKAJI: J982.785D
